THEM4: pathway-derived functional interactions
Reactome functional interaction network. Organism: Homo sapiens.

THEM4 inhibits (-) [inhibition] MAPKAP1, MLST8, MTOR, PRR5, RICTOR.
THEM4 is functionally linked, without direction, to [same complex, same reaction, shared input] AKT1.
THEM4 is functionally linked, without direction, to [same complex] AKT2.